CLEC7A
Organism: Homo sapiens
Protein name: C-type lectin domain family 7 member A

Ligands in cell-cell communication lists:
1. LGALS3 (Galectin-3): listed by NicheNet v1; predicted
2. LGALS9 (Galectin-9): listed by ConnectomeDB2025; PMID 28394331